Compound: Vobtusine
KEGG compound C09254

Properties
* Formula: C43H50N4O6
* Exact mass: 718.3730
* Mol weight: 718.88

Cross-references
* CAS: 19772-79-3
* PubChem: 11445
* KNApSAcK: C00001787
* NIKKAJI: J125.678E
